Automatic matches of the figure's words to Homo sapiens gene names (unchecked): BRD2, BRD1, CS

Caption: The synergistic regulation mechanisms of leaf angle by phytohormones in rice. (A) Brassinosteroid biosynthesis pathway. The corresponding enzyme that catalyze each reaction in yellow color. The secondary structure of the chemical is obtained from ChemSpider (http://www.chemspider.com/Default.aspx). (B) Positive and negative regulation of leaf angle by brassinosteroid (BR) signaling pathway and its crosstalk with other regulators involved in other plant hormones pathway, and other phytohormones regulators positively participate in regulation of leaf angle. The proteins in white color and with a question mark represent that they are homologs of those reported to be involved in the regulation of leaf angle. The green arrow represents the downregulation of indoleacetic acid (IAA). The protein in red color box represents as the positive regulator while the one in green color box represents the negative regulator of leaf angle. The dashed line and solid line represent the indirect or direct evidence supporting the responsible regulation, respectively.
Paper: Synergistic Interaction of Phytohormones in Determining Leaf Angle in Crops. Xi Li, et al. Int J Mol Sci. 2020 Jul;21(14):5052. PMC7404121, F2
Pathway figure: Synergistic regulation mechanisms of leaf angle by phytohormones in rice
